Glrb (MGI:MGI:95751)
Organism: Mus musculus
Type: Gene Ontology causal activity model

Annotated activities:
- Glrb has extracellularly glycine-gated chloride channel activity; occurs in hypoglossal nucleus; occurs in neuron [PMID 16672662]
- Glrb has extracellularly glycine-gated chloride channel activity; occurs in neuron; occurs in spinal cord ventral horn [PMID 12809985]
- Glrb has glycine binding; occurs in midbrain [PMID 6285205]
- Glrb has glycine binding; occurs in cerebral cortex [PMID 6285205]
- Glrb has glycine binding; occurs in brainstem [PMID 6285205]
- Glrb has glycine binding [PMID 2983837]
- Glrb has glycine binding; occurs in spinal cord [PMID 6285205]
- Glrb acts causally upstream of or within synaptic transmission, glycinergic [PMID 16672662]
- Glrb acts causally upstream of or within adult walking behavior [PMID 4323808]
- Glrb acts causally upstream of or within righting reflex [PMID 6285205]
- Glrb acts causally upstream of or within neuromuscular process [PMID 9087981]
- Glrb acts causally upstream of or within regulation of membrane potential (occurs in hypoglossal nucleus) [PMID 16672662]
- Glrb acts causally upstream of or within gamma-aminobutyric acid receptor clustering (occurs in hippocampal neuron; occurs in dendrite; input Glra3) [PMID 19723286]
- Glrb acts causally upstream of or within acrosome reaction (occurs in sperm) [PMID 11076688]
- Glrb acts causally upstream of or within gamma-aminobutyric acid receptor clustering (occurs in hippocampal neuron; occurs in dendrite; input PR:000044498) [PMID 19723286]
- Glrb acts causally upstream of or within visual perception [PMID 1338094]
Other statements:
- Glrb (located in GABA-ergic synapse (part of dendrite; part of hippocampal neuron)) [PMID 19723286]
- Glrb (located in endoplasmic reticulum) [PMID 17145751]
- Glrb (located in external side of plasma membrane) [PMID 17145751]
- Glrb (located in membrane) [PMID 17145751]